D-Glutamyl-peptide (cpd12155) in ModelSEED biochemistry

formula C5H9N2O3R, charge 0, mass 145.0; SMILES *NC(=O)CC[C@@H]([NH3+])C(=O)[O-]

Synonyms: gamma-D-Glutamyl-peptide

KEGG C02671

Formed in:
- D-Glutamate + Peptide <=> D-Glutamyl-peptide (rxn06019)
- D-Glutamine <=> H+ + D-Glutamyl-peptide (rxn06283)
Consumed in:
- L-Glutamine + D-Glutamyl-peptide <=> NH3 + H+ + 5-Glutamyl-D-glutamyl-peptide (rxn06554, EC 2.3.2.1)
- D-Glutamine + D-Glutamyl-peptide <=> NH3 + H+ + 5-Glutamyl-D-glutamyl-peptide (rxn06555, EC 2.3.2.1)
- L-Glutamine + D-Glutamyl-peptide <=> NH3 + 5-L-Glutamyl-D-glutamyl-peptide (rxn11585, EC 2.3.2.1)
- D-Glutamine + D-Glutamyl-peptide <=> NH3 + 5-D-Glutamyl-D-glutamyl-peptide (rxn11586, EC 2.3.2.1)